Organism: Mesocricetus auratus (Golden hamster)

Member: Triosephosphate isomerase, gene TPI1, UniProt P86216, EC 5.3.1.1, 4.2.3.3
  D-glyceraldehyde 3-phosphate <=> dihydroxyacetone phosphate [RHEA:18585]
  dihydroxyacetone phosphate = methylglyoxal + phosphate [RHEA:17937]
  Location: Cytoplasm
  Evidence for the pathway: by sequence model

Pathway: gluconeogenesis (carbohydrate biosynthesis) in Mesocricetus auratus (Golden hamster).
